fat1b (ZFIN:ZDB-GENE-130530-563)
GO-CAM causal activity model. Organism: Danio rerio.

Annotated activities:
- fat1b acts causally upstream of or within retina development in camera-type eye [mutant phenotype: PMID 30924555]
- fat1b acts causally upstream of or within glial cell development [mutant phenotype: PMID 30924555]